Pathway: L-tryptophan biosynthesis
Organism: Listeria innocua serovar 6a (strain ATCC BAA-680 / CLIP 11262)

Class: Amino-acid biosynthesis

Sub-pathway: L-tryptophan from chorismate
Step 2 of 5: Anthranilate phosphoribosyltransferase, gene trpD (lin1672), UniProt Q92B78, EC 2.4.2.18
  N-(5-phospho-beta-D-ribosyl)anthranilate + diphosphate = 5-phospho-alpha-D-ribose 1-diphosphate + anthranilate [RHEA:11768]
  Cofactors: Mg(2+)
  Function: Catalyzes the transfer of the phosphoribosyl group of 5-phosphorylribose-1-pyrophosphate (PRPP) to anthranilate to yield N-(5'-phosphoribosyl)-anthranilate (PRA).
  Evidence for the pathway: by sequence model
Step 3 of 5: N-(5'-phosphoribosyl)anthranilate isomerase, gene trpF (lin1670), UniProt Q92B80, EC 5.3.1.24
  N-(5-phospho-beta-D-ribosyl)anthranilate = 1-(2-carboxyphenylamino)-1-deoxy-D-ribulose 5-phosphate [RHEA:21540]
  Evidence for the pathway: by sequence model
Step 4 of 5: Indole-3-glycerol phosphate synthase, gene trpC (lin1671), UniProt Q92B79, EC 4.1.1.48
  1-(2-carboxyphenylamino)-1-deoxy-D-ribulose 5-phosphate + H(+) = (1S,2R)-1-C-(indol-3-yl)glycerol 3-phosphate + CO2 + H2O [RHEA:23476]
  Evidence for the pathway: by sequence model
Step 5 of 5: Tryptophan synthase alpha chain, gene trpA (lin1668), UniProt Q92B82, EC 4.2.1.20
  (1S,2R)-1-C-(indol-3-yl)glycerol 3-phosphate + L-serine = D-glyceraldehyde 3-phosphate + L-tryptophan + H2O [RHEA:10532]
  Evidence for the pathway: by sequence model
Step 5 of 5: Tryptophan synthase beta chain, gene trpB (lin1669), UniProt Q92B81, EC 4.2.1.20
  (1S,2R)-1-C-(indol-3-yl)glycerol 3-phosphate + L-serine = D-glyceraldehyde 3-phosphate + L-tryptophan + H2O [RHEA:10532]
  Cofactors: pyridoxal 5'-phosphate
  Evidence for the pathway: by sequence model
